Function of cGAS-STING Pathway in Treatment of Pancreatic Cancer
The Function of cGAS-STING Pathway in Treatment of Pancreatic Cancer. Ghazal Mohseni, et al. Front Immunol. 2021;12:781032. PMC8630697, F3

Highlights the relationship between STING and ferroptosis. The excessive amount of iron and Gpx4 reduction can induce ferroptosis and production of 8-OHG, which leads to activation of the STING pathway and infiltration of macrophages during Kras-driven pancreatic cancer. However, when STING binds to mitofusins (MFN1/2) activates mitochondrial fusion, which increases the ferroptosis in pancreatic cancer cells.

Candidate Homo sapiens genes, from OCR of the figure and alias matching: GPX4, KRAS, MFN1, MFN2
